pectin degradation locus of Bacteroides ovatus (PUL0417)
========================================================

Experimentally studied polysaccharide utilization locus (dbCAN-PUL).
Substrate: pectin
Direction: degradation
Organism: Bacteroides ovatus
Genome: AAXF02000045.1, 182417-201731
Loci: BACOVA_01807-BACOVA_01819
Evidence: microarray
PMID: 22205877
CAZyme families: CE20
Paper: Recognition and degradation of plant cell wall polysaccharides by two human gut symbionts. 22205877, PLoS Biol. 2011 Dec;9(12):e1001221. doi: 10.1371/journal.pbio.1001221. Epub 2011 Dec 20.

Symbiotic bacteria inhabiting the human gut have evolved under intense pressure to utilize complex carbohydrates, primarily plant cell wall glycans in our diets. These polysaccharides are not digested by human enzymes, but are processed to absorbable short chain fatty acids by gut bacteria. The Bacteroidetes, one of two dominant bacterial phyla in the adult gut, possess broad glycan-degrading abilities. These species use a series of membrane protein complexes, termed Sus-like systems, for catabolism of many complex carbohydrates. However, the role of these systems in degrading the chemically diverse repertoire of plant cell wall glycans remains unknown. Here we show that two closely related human gut Bacteroides, B. thetaiotaomicron and B. ovatus, are capable of utilizing nearly all of the major plant and host glycans, including rhamnogalacturonan II, a highly complex polymer thought to be recalcitrant to microbial degradation. Transcriptional profiling and gene inactivation experiments revealed the identity and specificity of the polysaccharide utilization loci (PULs) that encode individual Sus-like systems that target various plant polysaccharides. Comparative genomic analysis indicated that B. ovatus possesses several unique PULs that enable degradation of hemicellulosic polysaccharides, a phenotype absent from B. thetaiotaomicron. In contrast, the B. thetaiotaomicron genome has been shaped by increased numbers of PULs involved in metabolism of host mucin O-glycans, a phenotype that is undetectable in B. ovatus. Binding studies of the purified sensor domains of PUL-associated hybrid two-component systems in conjunction with transcriptional analyses demonstrate that complex oligosaccharides provide the regulatory cues that induce PUL activation and that each PUL is highly specific for a defined cell wall polymer. These results provide a view of how these species have diverged into different carbohydrate niches by evolving genes that target unique suites of available polysaccharides, a theme that likely applies to disparate bacteria from the gut and other habitats.

Genes in order:

BACOVA_01807, 1-1251 (-): hypothetical protein
BACOVA_01808, 1271-3601 (-): CAZyme, CE20
BACOVA_01809, 3609-5012 (-): hypothetical protein
BACOVA_01810, 5041-5925 (-): hypothetical protein
BACOVA_01811, 5966-6841 (-): hypothetical protein
BACOVA_01812, 6899-8692 (-): hypothetical protein
BACOVA_01813, 8716-10725 (-): hypothetical protein
BACOVA_01814, 10743-12629 (-): SusD family protein
BACOVA_01815, 12643-15732 (-): transporter, TC 1.B.14.6.1
BACOVA_01816, 15690-16955 (-): N-acylglucosamine 2-epimerase
BACOVA_01817, 17000-17848 (-): transporter, TC 2.A.1.1.55
BACOVA_01818, 17940-18401 (-): transporter, TC 2.A.1.1.120
BACOVA_01819, 18407-19315 (-): hypothetical protein